Serine palmitoyltransferase 1 (gene SPTLC1, UniProt Q3MHG1, BMDBP00085)

Organism: Bos taurus
Type: enzyme
EC: 2.3.1.50
General function: Coenzyme transport and metabolism
Specific function: Serine palmitoyltransferase (SPT). The heterodimer formed with SPTLC2 or SPTLC3 constitutes the catalytic core. The composition of the serine palmitoyltransferase (SPT) complex determines the substrate preference. The SPTLC1-SPTLC2-SPTSSA complex shows a strong preference for C16-CoA substrate, while the SPTLC1-SPTLC3-SPTSSA isozyme uses both C14-CoA and C16-CoA as substrates. The SPTLC1-SPTLC2-SPTSSB complex displays a strong preference for C18-CoA substrate, while the SPTLC1-SPTLC3-SPTSSB isozyme has the ability to use a broader range of acyl-CoAs (By similarity).

Reactions:
Palmityl-CoA + L-Serine => 3-Dehydrosphinganine + Carbon dioxide

Associated metabolites:
L-Serine; Palmityl-CoA; Pyridoxal 5'-phosphate

Pathways:
Lipid metabolism; Sphingolipid Metabolism (SMP0087244)